MNXR170440: reaction in the MetaNetX namespace

Reaction: [TtuB sulfur-carrier protein]-C-terminal Gly-Gly (MNXM1090634) + ATP (MNXM3) = [TtuB sulfur-carrier protein]-C-terminal Gly-Gly-AMP (MNXM1090836) + diphosphate (MNXM11)
Not balanced or not checked.

The same reaction in each source database:
- Rhea 55168: [TtuB sulfur-carrier protein]-C-terminal Gly-Gly + ATP + H(+) = [TtuB sulfur-carrier protein]-C-terminal Gly-Gly-AMP + diphosphate
